LIAS: pathway-derived functional interactions
Reactome functional interaction network. Organism: Homo sapiens.

- LIAS acts on [catalysis, shared input] FDX1, GCSH.
- LIAS is functionally linked, without direction, to [same complex] NFU1.